MNXR115239: acylglycerol lipase

Reaction: a 1-acyl-sn-glycerol + H2O = a fatty acid + glycerol
Not balanced or not checked.
Compounds:
- a 1-acyl-sn-glycerol (MNXM733606; chebi:64683), C4H7O4*, charge 0, SMILES [*]C(=O)OC[C@@H](O)CO
- H2O (WATER; mnx:WATER), H2O, charge 0, SMILES [H]O[H]
- a fatty acid (MNXM739618; metacycM:Fatty-Acids), CO2*, charge -1, SMILES [*]C(=O)[O-]
- glycerol (MNXM89612; chebi:17754), C3H8O3, charge 0, SMILES OCC(O)CO
EC numbers: 3.1.1.23 (acylglycerol lipase)

The same reaction in each source database:
- MetaCyc 3.1.1.23-RXN: a 1-acyl-sn-glycerol + H2O => glycerol + a fatty acid + H+
